Reaction catalysed:
- Dipeptidase E catalyzes the hydrolysis of dipeptides Asp-|-Xaa. It does not act on peptides with N-terminal Glu, Asn or Gln, nor does it cleave isoaspartyl peptides

Swiss-Prot proteins (63 in 63 organisms):
- Actinobacillus pleuropneumoniae serotype 3 (strain JL03): pepE (B0BPF6)
- Actinobacillus pleuropneumoniae serotype 5b (strain L20): pepE (A3N0N1)
- Actinobacillus pleuropneumoniae serotype 7 (strain AP76): pepE (B3H1L0)
- Citrobacter koseri (strain ATCC BAA-895 / CDC 4225-83 / SGSC4696): pepE (A8ANB2)
- Drosophila melanogaster (Fruit fly): CG2200 (Q9VYH3)
- Escherichia coli (strain 55989 / EAEC): pepE (B7LAW3)
- Escherichia coli (strain ATCC 8739 / DSM 1576 / NBRC 3972 / NCIMB 8545 / WDCM 00012 / Crooks): pepE (B1IUN1)
- Escherichia coli (strain K12 / DH10B): pepE (B1XC20)
- Escherichia coli (strain K12 / MC4100 / BW2952): pepE (C5A0V8)
- Escherichia coli (strain K12): pepE (P0A7C6)
- Escherichia coli (strain SE11): pepE (B6I5M9)
- Escherichia coli (strain SMS-3-5 / SECEC): pepE (B1LPH7)
- Escherichia coli (strain UTI89 / UPEC): pepE (Q1R3S5)
- Escherichia coli O127:H6 (strain E2348/69 / EPEC): pepE (B7UPH5)
- Escherichia coli O139:H28 (strain E24377A / ETEC): pepE (A7ZUN5)
- Escherichia coli O157:H7: pepE (P0A7C7)
- Escherichia coli O157:H7 (strain EC4115 / EHEC): pepE (B5Z0B3)
- Escherichia coli O17:K52:H18 (strain UMN026 / ExPEC): pepE (B7NFV7)
- Escherichia coli O1:K1 / APEC: pepE (A1AIJ2)
- Escherichia coli O45:K1 (strain S88 / ExPEC): pepE (B7MJ04)
- Escherichia coli O6:H1 (strain CFT073 / ATCC 700928 / UPEC): pepE (Q8FB55)
- Escherichia coli O6:K15:H31 (strain 536 / UPEC): pepE (Q0TA47)
- Escherichia coli O7:K1 (strain IAI39 / ExPEC): pepE (B7NRV3)
- Escherichia coli O8 (strain IAI1): pepE (B7M7S7)
- Escherichia coli O81 (strain ED1a): pepE (B7MRE6)
- Escherichia coli O9:H4 (strain HS): pepE (A8A7B7)
- Haemophilus influenzae (strain 86-028NP): pepE (Q4QMU5)
- Haemophilus influenzae (strain ATCC 51907 / DSM 11121 / KW20 / Rd): pepE (P44766)
- Haemophilus influenzae (strain PittGG): pepE (A5UHB4)
- Nostoc sp. (strain PCC 7120 / SAG 25.82 / UTEX 2576): pepE (P58493)
- Pasteurella multocida (strain Pm70): pepE (Q9CNH7)
- Salmonella agona (strain SL483): pepE (B5F1K4)
- Salmonella arizonae (strain ATCC BAA-731 / CDC346-86 / RSK2980): pepE (A9MHB2)
- Salmonella choleraesuis (strain SC-B67): pepE (Q57H37)
- Salmonella gallinarum (strain 287/91 / NCTC 13346): pepE (B5R7Q9)
- Salmonella heidelberg (strain SL476): pepE (B4TDG7)
- Salmonella newport (strain SL254): pepE (B4T1N0)
- Salmonella paratyphi A (strain AKU_12601): pepE (B5BJT4)
- Salmonella paratyphi A (strain ATCC 9150 / SARB42): pepE (Q5PKZ6)
- Salmonella paratyphi B (strain ATCC BAA-1250 / SPB7): pepE (A9N1I0)
- Salmonella paratyphi C (strain RKS4594): pepE (C0Q494)
- Salmonella schwarzengrund (strain CVM19633): pepE (B4TQM9)
- Salmonella typhi: pepE (P58494)
- Salmonella typhimurium (strain LT2 / SGSC1412 / ATCC 700720): pepE (P36936)
- Shewanella amazonensis (strain ATCC BAA-1098 / SB2B): pepE (A1S5J3)
- Shewanella baltica (strain OS155 / ATCC BAA-1091): pepE (A3D5N8)
- Shewanella baltica (strain OS185): pepE (A6WPJ2)
- Shewanella baltica (strain OS195): pepE (A9L579)
- Shewanella baltica (strain OS223): pepE (B8E718)
- Shewanella denitrificans (strain OS217 / ATCC BAA-1090 / DSM 15013): pepE (Q12MB3)
- Shewanella oneidensis (strain ATCC 700550 / JCM 31522 / CIP 106686 / LMG 19005 / NCIMB 14063 / MR-1): pepE (Q8EDL3)
- Shewanella putrefaciens (strain CN-32 / ATCC BAA-453): pepE (A4Y7X3)
- Shewanella sp. (strain ANA-3): pepE (A0KY73)
- Shewanella sp. (strain MR-4): pepE (Q0HHP4)
- Shewanella sp. (strain MR-7): pepE (Q0HTZ6)
- Shewanella sp. (strain W3-18-1): pepE (A1RIL5)
- Shigella boydii serotype 18 (strain CDC 3083-94 / BS512): pepE (B2TX41)
- Shigella boydii serotype 4 (strain Sb227): pepE (Q31TY2)
- Shigella flexneri: pepE (Q83PB5)
- Shigella flexneri serotype 5b (strain 8401): pepE (Q0SXY7)
- Shigella sonnei (strain Ss046): pepE (Q3YUW9)
- Streptomyces coelicolor (strain ATCC BAA-471 / A3(2) / M145): pepE (Q93RZ5)
- Xenopus laevis (African clawed frog): aad-a (Q91642)

This is EC 3.4.13.21, dipeptidase E.
Other names: aspartyl dipeptidase; PepE gene product (Salmonella typhimurium); peptidase E
Class: Hydrolases (EC 3.-.-.-) > Acting on peptide bonds (peptidases) (EC 3.4.-.-) > Dipeptidases (EC 3.4.13.-)
Comments:
- A free carboxy group is not absolutely required in the substrate since Asp-Phe-NH2 and Asp-Phe-OMe are hydrolyzed somewhat more slowly than dipeptides with free C-termini.
- No peptide larger than a C-blocked dipeptide is known to be a substrate.
- Asp-NH-Np is hydrolyzed and is a convenient substrate for routine assay.
- The enzyme is most active near pH 7.0, and is not inhibited by di-isopropylfluorophosphate or phenylmethanesulfonyl fluoride.
- Belongs to peptidase family S51.
